hsa-miR-760
Homo sapiens, DIANA-TarBase

Experimentally supported targets (66):
- WNK1 (WNK lysine deficient protein kinase 1)
- SGK1 (serum/glucocorticoid regulated kinase 1)
- AXL (AXL receptor tyrosine kinase)
- HMGXB4 (HMG-box containing 4)
- ANP32A (acidic nuclear phosphoprotein 32 family member A)
- ACKR3 (atypical chemokine receptor 3)
- HELZ (helicase with zinc finger)
- CAMTA2 (calmodulin binding transcription activator 2)
- ATF7IP (activating transcription factor 7 interacting protein)
- ATXN1L (ataxin 1 like)
- MT-ND2 (mitochondrially encoded NADH dehydrogenase 2)
- ATP13A3 (ATPase 13A3)
- LTBP4 (latent transforming growth factor beta binding protein 4)
- BCAT1 (branched chain amino acid transaminase 1)
- CTNNB1 (catenin beta 1)
- NUP133 (nucleoporin 133)
- E2F4 (E2F transcription factor 4)
- ABHD17C (abhydrolase domain containing 17C, depalmitoylase)
- DDX24 (DEAD-box helicase 24)
- WWTR1 (WW domain containing transcription regulator 1)
- CAPNS1 (calpain small subunit 1)
- ECT2 (epithelial cell transforming 2)
- H2BC15 (H2B clustered histone 15)
- TNFRSF10B (TNF receptor superfamily member 10b)
- PDCD6IP (programmed cell death 6 interacting protein)
- CSTPP1 (centriolar satellite-associated tubulin polyglutamylase complex regulator 1)
- DCBLD2 (discoidin, CUB and LCCL domain containing 2)
- MXD1 (MAX dimerization protein 1)
- SON (SON DNA and RNA binding protein)
- CAVIN1 (caveolae associated protein 1)
- H2BC8 (H2B clustered histone 8)
- GJA1 (gap junction protein alpha 1)
- PDE4D (phosphodiesterase 4D)
- ZFAND5 (zinc finger AN1-type containing 5)
- CCT4 (chaperonin containing TCP1 subunit 4)
- PLEC (plectin)
- HYOU1 (hypoxia up-regulated 1)
- ZNF207 (zinc finger protein 207)
- AOX1 (aldehyde oxidase 1)
- ATP1B3 (ATPase Na+/K+ transporting subunit beta 3)
- PRRC2A (proline rich coiled-coil 2A)
- TSC2 (TSC complex subunit 2)
- MRC2 (mannose receptor C-type 2)
- HIPK2 (homeodomain interacting protein kinase 2)
- SPINDOC (spindlin interactor and repressor of chromatin binding)
- EIF4A2 (eukaryotic translation initiation factor 4A2)
- ARHGAP29 (Rho GTPase activating protein 29)
- SCD (stearoyl-CoA desaturase)
- KIF7 (kinesin family member 7)
- GLS (glutaminase)
- THBD (thrombomodulin)
- RTN3 (reticulon 3)
- PALM2AKAP2 (PALM2 and AKAP2 fusion)
- EIF1 (eukaryotic translation initiation factor 1)
- LSS (lanosterol synthase)
- CD248 (CD248 molecule)
- CLTC (clathrin heavy chain)
- DOT1L (DOT1 like histone lysine methyltransferase)
- ANXA11 (annexin A11)
- KCNJ1 (potassium inwardly rectifying channel subfamily J member 1)
- TMED2 (transmembrane p24 trafficking protein 2)
- MCM6 (minichromosome maintenance complex component 6)
- GOLGA7 (golgin A7)
- HUWE1 (HECT, UBA and WWE domain containing E3 ubiquitin protein ligase 1)
- RAB5B (RAB5B, member RAS oncogene family)
- SEPTIN8 (septin 8)
